Possible Homo sapiens genes, matched automatically to the figure's text: PDK1, FOXO1, GCK

Caption: Role of anthocyanin in modulating PI3K/Akt/FOXO pathway in obesity. Anthocyanins enhance insulin signaling by upregulating the phosphorylation of key molecules in the PI3K/Akt pathway, leading to the phosphorylation and inhibition of FOXO1. This prevents FOXO1 from translocating to the nucleus, thereby downregulating the expression of gluconeogenic genes and lipogenesis. These effects contribute to improved glucose metabolism and reduced insulin resistance. Upward arrows indicate upregulation or downregulation of respective pathways
Paper: Critical Review on Anti-Obesity Effects of Anthocyanins Through PI3K/Akt Signaling Pathways. Nidesha Randeni, et al. Nutrients. 2025 Apr;17(7). PMC11990295, F5
Pathway figure: Anthocyanin in modulating PI3K/Akt/FOXO pathway in obesity
